Functional roles, each with the reactions it catalyses.

Predicted molybdate-responsive regulator YvgK in bacilli
  rxn05619: H2O [inside] + ATP [inside] + Molybdate [outside] => ADP [inside] + Phosphate [inside] + H+ [inside] + Molybdate [inside]

Name of this SEED subsystem: Transport of Molybdenum
Class: Membrane Transport